CD36 (CD36 molecule (thrombospondin receptor))
Signalling relations curated in SPIKE. Organism: Homo sapiens.

Upstream: PPARG activates (+) CD36 by transcription regulation [Okamura 2010, PMID 20592862]
Interacts with: FYN (IP) [PMID 16713569]